pnocb (ZFIN:ZDB-GENE-040114-1)
Organism: Danio rerio
Type: Gene Ontology causal activity model

Annotated activities:
- pnocb acts causally upstream of or within ectodermal placode development [PMID 23906067]